Organism: Homo sapiens
Source: CORUM
Cell line: HEK293 cells
Purification: coimmunoprecipitation
Reference: PMID 21928830

Subunits (2):
- GUCY2D (guanylate cyclase 2D, retinal): Retinal guanylyl cyclase 1
- RD3 (RD3 regulator of GUCY2D): Protein RD3

Complex: GUCY2D-RD3 complex
Synonyms: RetGC-RD3 complex
Functions: guanylate cyclase activity; visual perception
Disease: Mutations in GUCY2D can cause multiple cases of congenital blinding disorders in human patients including Leber congenital amaurosis type 1 (LCA1) and dominant cone-rod dystrophy. Mutations in RD3 are associated with Leber congenital amaurosis type 12 (LCA12) (PMID: 21928830).
